Compound: Amphotericin B
KEGG compound C06573

## Properties
* Formula: C47H73NO17
* Exact mass: 923.4879
* Mol weight: 924.08
* Sequence: 0 Mak  1 Mtk  2 Mtd  3 Mad  4 Mad  5 Mad  6 Mad  7 Mad  8 Mad 9 Mak  10 Mak  11 Mtk  12 Man  13 Mak  14 Mak  15 Mae  16 Mak 17 Mak  18 Man
* Type: PK
* Organism: Streptomyces nodosus
* Gene: 0 amphA [UP:Q93NW8]; 1-2 amphB [UP:Q93NW7]; 3-8 amphC [UP:Q93NW6]; 9-14 amphI [UP:Q93NX9]; 15-17 amphJ [UP:Q93NX8]; 18 amphK [UP:Q93NX7]

## Pathways
* Type I polyketide structures (map01052)

## Classification
* Lipids > PK  Polyketides > PK06 Polyenes

## Comment
* Same as: D00203

## Cross-references
* CAS: 1397-89-3
* PubChem: 8802
* ChEBI: 2682
* LIPIDMAPS: LMPK06000002
* PDB-CCD: 4UH[PDBj]
* NIKKAJI: J3.666H
